Peptidoglycan biosynthesis in Staphylococcus aureus (strain Mu50 / ATCC 700699)

Class: Cell wall biogenesis

Member: D-alanine--D-alanine ligase, gene ddl (SAV2083), UniProt P63891, EC 6.3.2.4
  2 D-alanine + ATP = D-alanyl-D-alanine + ADP + phosphate + H(+) [RHEA:11224]
  Cofactors: Mg(2+), Mn(2+)
  Location: Cytoplasm
  Function: Cell wall formation.
  Evidence for the pathway: by sequence model
Member: Monofunctional glycosyltransferase, gene mgt (SAV1874), UniProt Q99T05, EC 2.4.99.28
  [GlcNAc-(1->4)-Mur2Ac(oyl-L-Ala-gamma-D-Glu-L-Lys-D-Ala-D-Ala)](n)-di-trans,octa-cis-undecaprenyl diphosphate + beta-D-GlcNAc-(1->4)-Mur2Ac(oyl-L-Ala-gamma-D-Glu-L-Lys-D-Ala-D-Ala)-di-trans,octa-cis-undecaprenyl diphosphate = [GlcNAc-(1->4)-Mur2Ac(oyl-L-Ala-gamma-D-Glu-L-Lys-D-Ala-D-Ala)](n+1)-di-trans,octa-cis-undecaprenyl diphosphate + di-trans,octa-cis-undecaprenyl diphosphate + H(+) [RHEA:23708]
  Location: Cell membrane; Single-pass membrane protein
  Evidence for the pathway: by sequence model
Member: Phospho-N-acetylmuramoyl-pentapeptide-transferase, gene mraY (SAV1182), UniProt P68782, EC 2.7.8.13
  UDP-N-acetyl-alpha-D-muramoyl-L-alanyl-gamma-D-glutamyl-L-lysyl-D-alanyl-D-alanine + di-trans,octa-cis-undecaprenyl phosphate = Mur2Ac(oyl-L-Ala-gamma-D-Glu-L-Lys-D-Ala-D-Ala)-di-trans,octa-cis-undecaprenyl diphosphate + UMP [RHEA:21920]
  Cofactors: Mg(2+)
  Location: Cell membrane; Multi-pass membrane protein
  Evidence for the pathway: by sequence model
Member: UDP-N-acetylglucosamine 1-carboxyvinyltransferase 1, gene murA1 (SAV2099), UniProt Q931H5, EC 2.5.1.7
  phosphoenolpyruvate + UDP-N-acetyl-alpha-D-glucosamine = UDP-N-acetyl-3-O-(1-carboxyvinyl)-alpha-D-glucosamine + phosphate [RHEA:18681]
  Location: Cytoplasm
  Function: Cell wall formation. Adds enolpyruvyl to UDP-N-acetylglucosamine.
  Evidence for the pathway: by sequence model
Member: UDP-N-acetylglucosamine 1-carboxyvinyltransferase 2, gene murA2 (SAV2124), UniProt P65456, EC 2.5.1.7
  phosphoenolpyruvate + UDP-N-acetyl-alpha-D-glucosamine = UDP-N-acetyl-3-O-(1-carboxyvinyl)-alpha-D-glucosamine + phosphate [RHEA:18681]
  Location: Cytoplasm
  Evidence for the pathway: by sequence model
Member: UDP-N-acetylenolpyruvoylglucosamine reductase, gene murB (SAV0738), UniProt P65462, EC 1.3.1.98
  UDP-N-acetyl-alpha-D-muramate + NADP(+) = UDP-N-acetyl-3-O-(1-carboxyvinyl)-alpha-D-glucosamine + NADPH + H(+) [RHEA:12248]
  Cofactors: FAD
  Location: Cytoplasm
  Function: Cell wall formation.
  Evidence for the pathway: by sequence model
Member: UDP-N-acetylmuramate--L-alanine ligase, gene murC (SAV1740), UniProt P65474, EC 6.3.2.8
  UDP-N-acetyl-alpha-D-muramate + L-alanine + ATP = UDP-N-acetyl-alpha-D-muramoyl-L-alanine + ADP + phosphate + H(+) [RHEA:23372]
  Location: Cytoplasm
  Evidence for the pathway: by sequence model
Member: UDP-N-acetylmuramoylalanine--D-glutamate ligase, gene murD (SAV1183), UniProt P0A089, EC 6.3.2.9
  UDP-N-acetyl-alpha-D-muramoyl-L-alanine + D-glutamate + ATP = UDP-N-acetyl-alpha-D-muramoyl-L-alanyl-D-glutamate + ADP + phosphate + H(+) [RHEA:16429]
  Location: Cytoplasm
  Function: Cell wall formation. Catalyzes the addition of glutamate to the nucleotide precursor UDP-N-acetylmuramoyl-L-alanine (UMA).
Member: UDP-N-acetylmuramoyl-L-alanyl-D-glutamate--L-lysine ligase, gene murE (SAV1018), UniProt P65479, EC 6.3.2.7
  UDP-N-acetyl-alpha-D-muramoyl-L-alanyl-D-glutamate + L-lysine + ATP = UDP-N-acetyl-alpha-D-muramoyl-L-alanyl-gamma-D-glutamyl-L-lysine + ADP + phosphate + H(+) [RHEA:17969]
  Location: Cytoplasm
  Function: Catalyzes the addition of L-lysine to the nucleotide precursor UDP-N-acetylmuramoyl-L-alanyl-D-glutamate (UMAG) in the biosynthesis of bacterial cell-wall peptidoglycan.
  Evidence for the pathway: by sequence model
Member: UDP-N-acetylglucosamine--N-acetylmuramyl-(pentapeptide) pyrophosphoryl-undecaprenol N-acetylglucosamine transferase, gene murG (SAV1418), UniProt P65481, EC 2.4.1.227
  Mur2Ac(oyl-L-Ala-gamma-D-Glu-L-Lys-D-Ala-D-Ala)-di-trans,octa-cis-undecaprenyl diphosphate + UDP-N-acetyl-alpha-D-glucosamine = beta-D-GlcNAc-(1->4)-Mur2Ac(oyl-L-Ala-gamma-D-Glu-L-Lys-D-Ala-D-Ala)-di-trans,octa-cis-undecaprenyl diphosphate + UDP + H(+) [RHEA:23192]
  Location: Cell membrane; Peripheral membrane protein; Cytoplasmic side
  Evidence for the pathway: by sequence model
Member: Glutamate racemase, gene murI (SAV1151), UniProt P63637, EC 5.1.1.3
  L-glutamate = D-glutamate [RHEA:12813]
  Evidence for the pathway: by sequence model
Member: Peptidoglycan editing factor PgeF, gene pgeF (SAV1187), UniProt Q99US8, EC 3.5.-.-
  Cofactors: Cu(2+), Zn(2+)
  Location: Cytoplasm
  Function: Proofreading amidase that contributes to the maintenance of cell wall composition and integrity (By similarity). It prevents the mis-incorporation of both L-serine and glycine containing precursors into the peptidoglycan (PG) sacculi (By similarity). Acts by hydrolyzing UDP-N-acetylmuramoyl-L-serine (UDP-MurNAc-L-Ser) to release L-serine and UDP-N-acetylmuramoyl-glycine (UDP-MurNAc-Gly) to release glycine, thereby preventing the mis-incorporation of these amino acids into the PG and ensuring that only the correct PG precursor, UDP-MurNAc-L-Ala, is incorporated (By similarity).
  Evidence for the pathway: by similarity
